Pantothenic Acid
Rattus norvegicus, Comparative Toxicogenomics Database, MeSH D010205

Interactions in context:
- [COL2A1 protein co-treated with Freund's Adjuvant] results in decreased abundance of Pantothenic Acid (PMID 24709313)
- Dexamethasone inhibits the reaction [[COL2A1 protein co-treated with Freund's Adjuvant] results in decreased abundance of Pantothenic Acid] (PMID 24709313)
- [geniposide co-treated with phellodendrine co-treated with magnoflorine co-treated with Chlorogenic Acid co-treated with crocin co-treated with Flavonoids co-treated with Berberine Alkaloids] inhibits the reaction [[COL2A1 protein co-treated with Freund's Adjuvant] results in decreased abundance of Pantothenic Acid] (PMID 24709313)
- huang-lien-chieh-tu-tang inhibits the reaction [[COL2A1 protein co-treated with Freund's Adjuvant] results in decreased abundance of Pantothenic Acid] (PMID 24709313)
- SLC5A6 results in increased transport of Pantothenic Acid (PMID 9516450)
- Thioctic Acid inhibits the reaction [SLC5A6 results in increased transport of Pantothenic Acid] (PMID 9516450)

Effects on cell and tissue processes:
- [Acrylamide affects alanine metabolic process] which results in decreased abundance of Pantothenic Acid, in Serum (PMID 29658313)
- [colistinmethanesulfonic acid affects amino acid biosynthetic process] which results in decreased abundance of Pantothenic Acid, in Kidney (PMID 35189178)
- [colistinmethanesulfonic acid affects amino acid biosynthetic process] which results in decreased abundance of Pantothenic Acid, in Liver (PMID 35189178)
- [Indomethacin affects amino acid metabolic process] which results in increased abundance of Pantothenic Acid, in Kidney (PMID 36868495)
- [Indomethacin affects amino acid metabolic process] which results in increased abundance of Pantothenic Acid, in Serum (PMID 36868495)
- [Acetaminophen affects cellular metabolic process] which results in increased secretion of Pantothenic Acid, in Kidney Tubules, Proximal, Epithelial Cells (PMID 33387578)
- [Gentamicins affects cellular metabolic process] which results in increased secretion of Pantothenic Acid, in Kidney Tubules, Proximal, Epithelial Cells (PMID 33387578)
- [Tetrachlorodibenzodioxin affects cellular metabolic process] which results in increased secretion of Pantothenic Acid, in Kidney Tubules, Proximal, Epithelial Cells (PMID 33387578)
- [Aconitine affects pantothenate metabolic process] which results in increased abundance of Pantothenic Acid, in Heart (PMID 33236894)
- [Methomyl affects pantothenate metabolic process] which results in decreased abundance of Pantothenic Acid, in Urine (PMID 28425351)
- [paclobutrazol affects pantothenate metabolic process] which results in decreased abundance of Pantothenic Acid, in Urine (PMID 35298131)
- [[Vitamin E co-treated with Methomyl] affects pantothenate metabolic process] which results in decreased abundance of Pantothenic Acid, in Urine (PMID 28425351)
- [Caffeine affects regulation of metabolic process] which results in decreased abundance of Pantothenic Acid, in Serum (PMID 31568846)
